Organism: Exiguobacterium sp. (strain ATCC BAA-1283 / AT1b)

Sub-pathway: D-glyceraldehyde 3-phosphate and acetaldehyde from 2-deoxy-alpha-D-ribose 1-phosphate
Step 2 of 2: Deoxyribose-phosphate aldolase, gene deoC (EAT1b_0606), UniProt C4L415, EC 4.1.2.4
  2-deoxy-D-ribose 5-phosphate = D-glyceraldehyde 3-phosphate + acetaldehyde [RHEA:12821]
  Location: Cytoplasm
  Evidence for the pathway: by sequence model

Pathway: 2-deoxy-D-ribose 1-phosphate degradation (carbohydrate degradation) in Exiguobacterium sp. (strain ATCC BAA-1283 / AT1b).
